TTYH3 (Homo sapiens): relations recorded in Comparative Toxicogenomics Database
This database curates links between chemicals and genes. Its gene-to-gene pairs are inferred by rule, often only because both genes are linked to the same chemical, so the cited papers may not show a direct effect.

TTYH3 has its expression controlled by FGF2 [PMID 37664457].
TTYH3 is affected by 2,3,7,8-tetrachlorodibenzodioxine [PMID 20106945, 21570461, 21632981, 22298810, 24680724, 34747641]; 2-methylcholine [PMID 21179406]; 4,4'-sulfonyldiphenol [PMID 31601247]; Arsenic [PMID 35994080]; Bisphenol B [PMID 34186270]; Cuprizon [PMID 34122009]; FR900359 [PMID 37730182]; N(alpha)-methyl-L-tryptophan [PMID 31054353]; acrylamide [PMID 28959563, 32763439]; aflatoxin B1 [PMID 30157460]; all-trans-retinoic acid [PMID 33167477]; amosite asbestos [PMID 29626692]; ampicillin [PMID 21632981]; aristolochic acid A [PMID 33212167]; benzatropine [PMID 34122009]; bisphenol A [PMID 30903817]; caffeine [PMID 35688186]; cisplatin [PMID 27392435]; cobalt dichloride [PMID 19320972]; crocidolite asbestos [PMID 29626692]; cyclosporin A [PMID 20106945, 25562108, 27989131]; dicrotophos [PMID 28302478]; ethyl methanesulfonate [PMID 23649840]; nickel atom [PMID 25583101]; nickel sulfate [PMID 16780908].
TTYH3 is affected by perfluorooctanoic acid [PMID 26879310]; quercetin [PMID 21632981]; quinolin-8-ol [PMID 21632981]; sunitinib [PMID 31533062]; temozolomide [PMID 31758290]; tunicamycin [PMID 22378314]; valproic acid [PMID 25979313, 29154799].